EC 3.4.21.4: trypsin (BRENDA) (part 13 of 19)
Reaction: preferential cleavage: Arg-/-, Lys-/-

kcat/KM (continued):
- 5630 mM-1 s-1 for Abz-RTFK-EDDnp (pH 8.0, 25°C); Colossoma macropomum [Marcuschi 2010]
- 570 mM-1 s-1 for Abz-RGFK-EDDnp (pH 8.0, 25°C); Colossoma macropomum [Marcuschi 2010]
- 580 mM-1 s-1 for Abz-REFK-EDDnp (pH 8.0, 25°C); Colossoma macropomum [Marcuschi 2010]
- 6400 mM-1 s-1 for Abz-RYFK-EDDnp (pH 8.0, 25°C); Colossoma macropomum [Marcuschi 2010]
- 7590 mM-1 s-1 for N-benzyloxycarbonyl-Gly-Pro-Arg 4-nitroanilide (pH 8.0, 25°C); Gadus morhua [Stefansson 2010]
- 87200 mM-1 s-1 for benzyloxycarbonyl-Leu-Lys-Arg-7-amido-4-methylcoumarin (pH 8.0, 37°C); Channa argus [Zhou 2012]
- 91580 mM-1 s-1 for Abz-KRFK-EDDnp (pH 8.0, 25°C); Colossoma macropomum [Marcuschi 2010]

Specific activity:
- detection of enzyme hydrolytic activity by use of 6-aminoquinolyl-N-hydroxysuccinimidyl carbamate coupled to a chymotryptic petide obtained from hemoglobin, on silica gel plate. Detection of 45 fmol of enzyme at 25°C within 1 min; Lycoris radiata [Uchikoba 2004]
- vmax-value is 5467 microgramms per min for free enzyme, 793 microgramms per min for immobilized enzyme; Sus scrofa [Kang 2005]
- 0.11 µmol/min/mg (crude extract, using N-alpha-p-tosyl-L-arginine methyl ester as a substrate, at pH 8.0 and 30°C); Thunnus albacares [Klomklao 2006b]
- 0.23 µmol/min/mg (clarified extract, at 25°C); Oncorhynchus keta [Toyota 2007]
- 0.34 µmol/min/mg (after 1fold purification, using N-benzoyl-DL-arginine-4-nitroanilide as a substrate); Streptomyces griseus [Stosova 2008]
- 0.47 µmol/min/mg (pH 8.2, 25°C); Oncorhynchus tshawytscha [Kurtovic 2006]
- 0.52 µmol/min/mg (crude extract, at 37°C, pH 8.0); Euphausia pacifica [Wu 2008]
- 0.6 µmol/min/mg (crude enzyme); Gadus chalcogrammus [Kishimura 2007]
- 0.897 µmol/min/mg (form B); Sus scrofa [Jeohn 1995]
- 0.9397 µmol/min/mg (form A); Sus scrofa [Jeohn 1995]
- 10.07 µmol/min/mg (trypsin B after 91.5fold purification, using N-alpha-p-tosyl-L-arginine methyl ester as a substrate, at pH 8.0 and 30°C); Thunnus albacares [Klomklao 2006b]
- 103 µmol/min/mg (isoform T2, 35°C); Silurus glanis [Ulitina 2005]
- 109 µmol/min/mg (isoform T1, 35°C); Silurus glanis [Ulitina 2005]
- 110.2 µmol/min/mg (mutant L71Y/Q72R, pH 8.0, 37°C, substrate benzyloxycarbonylglycyl-L-prolyl-L-arginine-4-methylcoumaryl-7-amide); Streptomyces griseus [Uesugi 2011]
- 115.6 µmol/min/mg (N-benzoyl-L-Arg ethyl ester esterolysis); Lymantria dispar [Valaitis 1995]
- 142.8 µmol/min/mg (enzyme II); Gadus morhua [Asgeirsson 1989]
- 15.34 µmol/min/mg (pH 8.0, 25°C); Pterygoplichthys disjunctivus [Villalba-Villalba 2013]
- 155.7 µmol/min/mg (enzyme III); Gadus morhua [Asgeirsson 1989]
- 156 µmol/min/mg (purified enzyme, pH 8.5, 60°C); Oncorhynchus masou [Kanno 2009]
- 18 µmol/min/mg (purified enzyme, pH 8.0, 50°C); Eleginus gracilis [Fuchise 2009]
- 190.2 µmol/min/mg (mutant Y71L, pH 8.0, 37°C, substrate benzyloxycarbonylglycyl-L-prolyl-L-arginine-4-methylcoumaryl-7-amide); Streptomyces omiyaensis [Uesugi 2011]
- 205 µmol/min/mg (isoform T3, 35°C); Silurus glanis [Ulitina 2005]
- 21.65 µmol/min/mg (purified enzyme, pH 8.5, 25°C); Mustelus mustelus [Bougatef 2010]
- 23.12 µmol/min/mg (purified native trypsin A, pH 9.0, 25°C); Sardinella aurita [Ben Khaled 2011]
- 23.7 µmol/min/mg (pH 8.0, 50°C); Oreochromis niloticus [Unajak 2012]
- 237300 µmol/min/mg; Streptomyces griseus [Page 2003]
- 24 µmol/min/mg (purified enzyme, pH 8.0, 50°C); Gadus macrocephalus [Fuchise 2009]
- 25 µmol/min/mg; Patiria pectinifera [Kishimura 2002]
- 3.07 µmol/min/mg (pH 7.6, 25°C); Cirrhinus mrigala [Khangembam 2015]
- 3.12 µmol/min/mg (purified enzyme, pH 8.0, 25°C); Sepia officinalis [Balti 2009]
- 339 µmol/min/mg (enzyme I); Gadus morhua [Asgeirsson 1989]
- 35.94 µmol/min/mg (purified native trypsin B, pH 9.0, 25°C); Sardinella aurita [Ben Khaled 2011]
- 36.15 µmol/min/mg (pH 8.0, 30°C); Thunnus tonggol [Klomklao 2006a]
- 38.3 µmol/min/mg (pH 8.0, 37°C, trypsin B, substrate benzyloxycarbonyl-L-phenylalaninyl-L-seryl-L-arginine-4-methylcoumaryl-7-amide); Lateolabrax japonicus [Cai 2011]
- 4.03 µmol/min/mg (purified enzyme, pH 10.5, 25°C); Balistes capriscus [Jellouli 2009]
- 4.85 µmol/min/mg (aT-I); Engraulis japonicus [Ahsan 2001]
- 43.24 µmol/min/mg (purified enzyme, pH 8.0, 37°C); Epinephelus coioides [Liu 2011]
- 434.7 µmol/min/mg (purified enzyme, pH 8.5, 60°C); Lutjanus vitta [Khantaphant 2010]
- 5.2 µmol/min/mg (purified enzyme, pH 9.0, 25°C); Boops boops [Barkia 2009]
- 5.56 µmol/min/mg (isozyme ST-3, after 24.2fold purification, at 25°C); Oncorhynchus keta [Toyota 2007]
- 50 µmol/min/mg (after 83fold putrification); Gadus chalcogrammus [Kishimura 2007]
- 501.5 µmol/min/mg (wild-type enzyme, pH 8.0, 37°C, substrate benzyloxycarbonylglycyl-L-prolyl-L-arginine-4-methylcoumaryl-7-amide); Streptomyces omiyaensis [Uesugi 2011]
- 502 µmol/min/mg (pH 8.0, 37°C); Channa argus [Zhou 2012]
- 529-875 µmol/min/mg (partially purified native trypsin-like serine proteinases, pH 8.2, 25°C); Sitophilus zeamais [Silva 2010]
- 6.23 µmol/min/mg (isozyme ST-2, after 27.1fold purification, at 25°C); Oncorhynchus keta [Toyota 2007]
- 6.43 µmol/min/mg (isozyme ST-1, after 28fold purification, at 25°C); Oncorhynchus keta [Toyota 2007]
- 6.5 µmol/min/mg (pH 8.0, 25°C); Sardinops caeruleus [Castillo-Yanez 2005]
- 61.83 µmol/min/mg (purified native trypsin C, pH 9.0, 25°C); Sardinella aurita [Ben Khaled 2011]
- 64 µmol/min/mg (isozyme TLE I after 123fold purification, at 37°C, pH 8.0); Euphausia pacifica [Wu 2008]
- 66.1 µmol/min/mg (wild-type enzyme, pH 8.0, 37°C, substrate benzyloxycarbonylglycyl-L-prolyl-L-arginine-4-methylcoumaryl-7-amide); Streptomyces griseus [Uesugi 2011]
- 68.1 µmol/min/mg (pH 8.0, 37°C, trypsin A, substrate benzyloxycarbonyl-L-phenylalaninyl-L-seryl-L-arginine-4-methylcoumaryl-7-amide); Lateolabrax japonicus [Cai 2011]
- 7.4 µmol/min/mg (Nalpha-benzoyl-DL-Arg-p-nitroanilide amidolysis); Lymantria dispar [Valaitis 1995]
- 7.77 µmol/min/mg (trypsin A after 70.6fold purification, using N-alpha-p-tosyl-L-arginine methyl ester as a substrate, at pH 8.0 and 30°C); Thunnus albacares [Klomklao 2006b]
- 8.9 µmol/min/mg (purified enzyme, pH 8.5, 45°C); Albatrossia pectoralis [Klomklao 2009]
- 9.26 µmol/min/mg (aT-II); Engraulis japonicus [Ahsan 2001]
- 9.42 µmol/min/mg (after 27.6fold purification, using N-benzoyl-DL-arginine-4-nitroanilide as a substrate); Streptomyces griseus [Stosova 2008]
- 90.3 µmol/min/mg (mutant L71Y, pH 8.0, 37°C, substrate benzyloxycarbonylglycyl-L-prolyl-L-arginine-4-methylcoumaryl-7-amide); Streptomyces griseus [Uesugi 2011]
- 92 µmol/min/mg (isozyme TLE II after 177fold purification, at 37°C, pH 8.0); Euphausia pacifica [Wu 2008]

Function:
- a fibronectin type III-like peptide from aqueous extract of human placenta, used as a licensed drug for wound healing, tightly complexes the enzyme and regulates its activity, near-irreversible binding, modeling, overview; Homo sapiens [De 2010]
- analysis of trypsin immunogenicity in male CBA mice compared to other serine proteases, overview; Sus scrofa [Darani 2009]
- detailed geometry of the active site and the protonation state of catalytic residues, quantum chemical interpretation, overview; Bos taurus [Wahlgren 2011]
- enhanced serine proteinase activity may be playing a role in mitigating physiological costs associated with the maintenance of insecticide resistance mechanisms in some maize weevil strains; Sitophilus zeamais [Silva 2010]
- the enzyme shows completely conserved structural features for catalytic function of trypsins, but possesses the four Met residues, Met135, Met145, Met175, and Met242, in their molecules and the deletion of Tyr151 and substitution of Pro152 for Gly in their autolysis loops; Gadus chalcogrammus, Boreogadus saida [Kanno 2011b]
- thrombin and trypsin directly activate vagal C-fibres in C57BL6 mouse lung via protease-activated receptor-1, i.e. PAR1, not via PAR3, PAR2, and PAR4, overview; Bos taurus [Kwong 2010]
- trypsin 1 is the major blood meal induced trypsin activity in the sand fly midgut; Lutzomyia longipalpis [SantAnna 2009]
- completely conserved major structural features common to trypsin such as the catalytic triad, formed by His57, Asp102, and Ser195, the obligatory Asp189 and twelve Cys residues, but with deletion of Tyr151 and substitution of Pro152 for Gly in the autolysis loop; Pleurogrammus azonus [Kanno 2011a]
- malfunction (infection of Lutzomyia longipalpis with Leishmania mexicana reduces trypsin-like activity in the sand fly midgut. Inhibition of trypsin expression by RNAi enhances the survival of Leishmania mexicana in Lutzomyia longipalpis, overview); Lutzomyia longipalpis [SantAnna 2009]
- malfunction (trypsin from pancreatic acinar cells destroys islets. Thus pancreatic slet transplantation which has emerged as an effective therapy and potential cure for type 1 diabetes mellitus, requires inhibition of trypsin activity by ulinastatin or pefabloc, optimization of islet preservation using the two-layer method, TLM, overview); Sus scrofa [Noguchi 2009]
- physiological function (active trypsin participates in the digestion of food by degradation of dietary proteins and by activation of other digestive enzymes in the small intestine); Homo sapiens [Wu 2010]
- physiological function (isoforms trypsin IV and trypsin I can stimulate epithelial sodium channel heterologously expressed in Xenopus oocytes. Epithelial sodium channel cleavage and activation by trypsin IV but not by trypsin I requires a critical cleavage site, i.e. Lys189 in the extracellular domain of the gamma-subunit. Channel activation by trypsin I is prevented by mutating three putative cleavage sites (Lys168, Lys170, and Arg172) in addition to mutating previously described prostasin (RKRK178), plasmin (Lys189), and neutrophil elastase (Val182 and Val193) sites); Homo sapiens [Haerteis 2014]
- physiological function (trypsin activates PAR4 null murine platelets. Trypsin causes shape change without increasing intracellular calcium levels in PAR4 null murine platelets. Trypsin-induced platelet shape change is abolished by either p160ROCK inhibitor, Y27632 or H1152. Trypsin causes phosphorylation of myosin light chain (Thr18), but not Akt or Erk. Trypsin causes a similar shape change in PAR4-desensitized PAR3 null murine platelets as in PAR4 null murine platelets, indicating that trypsin does not activate PAR3 to cause shape change. The Src family kinase inhibitor PP2 abolishes trypsin-induced, but not AYPGKF-induced, shape change); Sus scrofa [Mao 2013]
- physiological function (trypsin is a digestive enzyme); Ceratitis capitata, Plodia interpunctella, Zabrotes subfasciatus [Oliveira 2009]
- physiological function (trypsin is a major digestive enzyme); Gadus chalcogrammus, Boreogadus saida [Kanno 2011b]
- physiological function trypsin is a major digestive enzyme; Pleurogrammus azonus [Kanno 2011a]

Expression:
- up-regulated (trypsin 1 is the major blood meal induced trypsin activity in the sand fly midgut); Lutzomyia longipalpis [SantAnna 2009]

Localisation:
- extracellular; Homo sapiens [Wu 2010]
- membrane (trypsinogen and trypsin are localized to the cell membranes surrounding the sperm head); Oryzias latipes [Rajapakse 2014]
- microsome; Sus scrofa [Jeohn 1995]

Source tissue:
- trypsinogen is expressed in various other healthy and malignant tissues; Homo sapiens [Wu 2010]
- adult; Aedes aegypti [Venancio 2009]
- animal; Musca domestica [Muhlia-Almazan 2008]
- brain; Homo sapiens [Wang 2006]
- brain (trypsinogen-4 is the only trypsin-isoenzyme expressed in the brain); Homo sapiens [Koistinen 2009]
- cecum; Gadus morhua, Gadus macrocephalus, Eleginus gracilis, Albatrossia pectoralis [Asgeirsson 1989, Fuchise 2009, Klomklao 2009]
- cecum (pyloric); Gadus chalcogrammus, Boreogadus saida, Epinephelus coioides [Kanno 2011b, Liu 2011]
- cecum (pyloric ceca); Oncorhynchus tshawytscha [Kurtovic 2006]
- cecum (pyloric cecum); Sardinops caeruleus [Castillo-Yanez 2005]
- cecum pyloric; Pleurogrammus azonus [Kanno 2011a]
- collecting duct; Mus musculus [Nesterov 2008]
- colon; Mus musculus [Demaude 2009]
- colonic cancer cell; Homo sapiens [Gaber 2009]
- commercial preparation; Sus scrofa, Bos taurus [Tomar 2009, Qi 2010, Guerrero-Beltran 2009, Torbica 2010, Fang 2010b, Pereira 2009, Wati 2010, Prasad 2010, Wahlgren 2011, Kwong 2010, Gardner 2013, Atacan 2015, Lacerda 2014, Wang 2014, Mao 2013]
- commercial preparation (standardized by active-site titration using 4-nitrophenyl-p9-guanidinobenzoate); Bos taurus [Garcia Boy 2009]
- connecting tubule cell; Mus musculus [Nesterov 2008]
- cortical collecting duct cell; Mus musculus [Nesterov 2008]
- digestive gland; Penaeus vannamei [Sainz 2004]
- digestive tract (expression and activity of trypsin and pepsin during larval development, overview. At 18 dph, when the feeding is changed to Artemia nauplii, organs such as pancreas, intestine, liver and swim bladder are fully developed); Lutjanus guttatus [Galaviz 2012]
- duodenal juice; Homo sapiens [Ogden 1992]
- epithelial cell (isoform trypsin IV is expressed in human renal epithelial cells and can increase epithelial sodium channel-mediated sodium transport in cultured human airway epithelial cells); Homo sapiens [Haerteis 2014]
- erythrocyte; Homo sapiens [Garbers 2007]
- gastric juice; Astacus leptodactylus, Cambarus affinis, Cancer pagurus [Kleine 1972, Hehemann 2008, Muhlia-Almazan 2008]
- gastric mucosa (antral mucosa); Sus scrofa [Jeohn 1995]
- gut; Helicoverpa zea, Daphnia magna, Spodoptera littoralis, Plutella xylostella, Plodia interpunctella, Rhynchophorus ferrugineus, Scirpophaga excerptalis, Ceratitis capitata, Zabrotes subfasciatus [Volpicella 2003, von Elert 2004, Lemeire 2008, Yang 2009, Amorim 2008, Muhlia-Almazan 2008, Christy 2009, Oliveira 2009]
- hemolymph; Drosophila melanogaster [Pilpel 2008]
- hepatopancreas; Pacifastacus leniusculus, Cancer pagurus, Astacus astacus, Sesamia nonagrioides, Rhyzopertha dominica, Penaeus japonicus, Penaeus paulensis, Manduca sexta, Penaeus vannamei, Sepia officinalis, Lateolabrax japonicus, Channa argus [Hernandez-Cortes 1999, Hehemann 2008, Muhlia-Almazan 2008, Balti 2009, Cai 2011, Zhou 2012]
- ileostomal fluid; Homo sapiens [Elphick 2008]
- intestine; Balistes capriscus, Mustelus mustelus [Jellouli 2009, Bougatef 2010]
- intestine (6 isoforms of trypsin are found in different ages); Oreochromis niloticus [Unajak 2012]
- intestine (anterior, middle, and hind); Epinephelus coioides [Liu 2011]
- intestine (visceral extract consisting mainly of pyloric ceca and intestine); Engraulis japonicus [Ahsan 2001]
- kidney; Mus musculus [Nesterov 2008]
- larva; Zabrotes subfasciatus, Periplaneta americana, Aedes aegypti, Spodoptera frugiperda, Ephestia kuehniella, Diatraea saccharalis, Anticarsia gemmatalis, Sitotroga cerealella, Corcyra cephalonica, Ceratitis capitata, Plodia interpunctella [Magalhaes 2007, Lopes 2006, Venancio 2009, Macedo 2010, Oliveira 2009]
- larva (expression and activity of trypsin and pepsin during larval digestive tract development, overview. Maximum levels of trypsinogen expression are observed at 25 dph, when animals are fed with Artemia nauplii, and maximum trypsin activity is detected at 35 dph, when larvae are fed with an artificial diet); Lutjanus guttatus [Galaviz 2012]
- larva (ontogeny and differentiation stages of digestive systems related with trypsin expression in larvae); Diplodus puntazzo [Kamaci 2010]
- lung; Homo sapiens [Carr 2009]
- lymphocyte (peripheral blood); Homo sapiens [Avanzo 2009]
- M-1 collecting duct cell; Mus musculus [Nesterov 2008]
- mast cell; Homo sapiens [Kim 2009a]

References:
[Asgeirsson 1989] Asgeirsson, B.; Fox, J.W.; Bjarnason, J.B. Purification and characterization of trypsin from the poikilotherm Gadus morhua (1989), Eur. J. Biochem., 180, 85-94.
[Kleine 1972] Kleine, R.; Uhlig, H.; Kretschmer, K.; Marquardt, I. Reinigung und einige Eigenschaften des Trypsins vom Flusskrebs (1972), Enzymologia, 42, 155-173.
[Valaitis 1995] Valaitis, A. Gypsy moth midgut proteinases: purification and characterization of luminal trypsin, elastase and the brush border membrane leucine aminopeptidase (1995), Insect Biochem. Mol. Biol., 25, 139-149.
[Jeohn 1995] Jeohn, G.H.; Serizawa, S.; Iwamatsu, A.; Takahashi, K. Isolation and characterization of gastric trypsin from the microsomal fraction of porcine gastric antral mucosa (1995), J. Biol. Chem., 270, 14748-14755.
[Hernandez-Cortes 1999] Hernandez-Cortes, P.; Cerenius, L.; Garcia-Carreno, F.; Söderhäll, K. Trypsin from Pacifastacus leniusculus hepatopancreas: purification and cDNA cloning of the synthesized zymogen (1999), Biol. Chem., 380, 499-501.
[Ogden 1992] Ogden, J.M.; O'Keefe, S.J.D.; Marks, I.N. Development of a method for the purification of human trypsin by a single step affinity chromatography suitable for human isotope incorporation studies (1992), Clin. Chim. Acta, 212, 141-147.
[Page 2003] Page, M.J.; Wong, S.L.; Hewitt, J.; Strynadka, N.C.; MacGillivray, R.T. Engineering the primary substrate specificity of Streptomyces griseus trypsin (2003), Biochemistry, 42, 9060-9066.
[Kishimura 2002] Kishimura, H.; Hayashi, K. Isolation and characteristics of trypsin from pyloric ceca of the starfish Asterina pectinifera (2002), Comp. Biochem. Physiol. B, 132, 485-490.
[Volpicella 2003] Volpicella, M.; Ceci, L.R.; Cordewener, J.; America, T.; Gallerani, R.; Bode, W.; Jongsma, M.A.; Beekwilder, J. Properties of purified gut trypsin from Helicoverpa zea, adapted to proteinase inhibitors (2003), Eur. J. Biochem., 270, 10-19.
[Ahsan 2001] Ahsan, M.N.; Watabe, S. Kinetic and structural properties of two isoforms of trypsin isolated from the viscera of Japanese anchovy, Engraulis japonicus (2001), J. Protein Chem., 20, 49-58.
[Ulitina 2005] Ulitina, N.N.; Khablyuk, V.V.; Proskuryakov, M.T. Purification and properties of serine proteinases from European catfish Silurus glanis L. pancreas (2005), Appl. Biochem. Microbiol., 41, 139-144.
[Uchikoba 2004] Uchikoba, T.; Fukumoto, S.; Itakura, T.; Okubo, M.; Tomokiyo, K.; Arima, K.; Yonezawa, H. Detection of hydrolytic activity of trypsin with a fluorescence-chymotryptic peptide on a TLC plate (2004), Biosci. Biotechnol. Biochem., 68, 222-225.
[Sainz 2004] Sainz, J.C.; Garcia-Carreno, F.L.; Hernandez-Cortes, P. Penaeus vannamei isotrypsins: purification and characterization (2004), Comp. Biochem. Physiol. B, 138B, 155-162.
[Castillo-Yanez 2005] Castillo-Yanez, F.J.; Pacheco-Aguilar, R.; Garcia-Carreno, F.L.; Navarrete-Del Toro, M.d. Isolation and characterization of trypsin from pyloric caeca of Monterey sardine Sardinops sagax caerulea (2005), Comp. Biochem. Physiol. B, 140B, 91-98.
[Kurtovic 2006] Kurtovic, I.; Marshall, S.N.; Simpson, B.K. Isolation and characterization of a trypsin fraction from the pyloric ceca of chinook salmon (Oncorhynchus tshawytscha) (2006), Comp. Biochem. Physiol. B, 143, 432-440.
[von Elert 2004] von Elert, E.; Agrawal, M.K.; Gebauer, C.; Jaensch, H.; Bauer, U.; Zitt, A. Protease activity in gut of Daphnia magna: evidence for trypsin and chymotrypsin enzymes (2004), Comp. Biochem. Physiol. B Biochem. Mol. Biol., 137, 287-296.
[Klomklao 2006a] Klomklao, S.; Benjakul, S.; Visessanguan, W.; Kishimura, H.; Simpson, B.K. Purification and characterization of trypsin from the spleen of Tongol tuna (Thunnus tonggol) (2006), J. Agric. Food Chem., 54, 5617-5622.
[Kang 2005] Kang, K.; Kan, C.; Yeung, A.; Liu, D. The properties of covalently immobilized trypsin on soap-free P(MMA-EA-AA) latex particles (2005), Macromol. Biosci., 5, 344-351.
[Stosova 2008] Stosova, T.; Sebela, M.; Rehulka, P.; Sedo, O.; Havlis, J.; Zdrahal, Z. Evaluation of the possible proteomic application of trypsin from Streptomyces griseus (2008), Anal. Biochem., 376, 94-102.
[Magalhaes 2007] Magalhaes, C.P.; Fragoso, R.R.; Souza, D.S.; Barbosa, A.E.; Silva, C.P.; Finardi-Filho, F.; da Silva, M.C.; Rocha, T.L.; Franco, O.L.; Grossi-de-Sa, M.F. Molecular and structural characterization of a trypsin highly expressed in larval stage of Zabrotes subfasciatus (2007), Arch. Insect Biochem. Physiol., 66, 169-182.
[Toyota 2007] Toyota, E.; Iyaguchi, D.; Sekizaki, H.; Itoh, K.; Tanizawa, K. Kinetic properties of three isoforms of trypsin isolated from the pyloric caeca of chum salmon (Oncorhynchus keta) (2007), Biol. Pharm. Bull., 30, 1648-1652.
[Wu 2008] Wu, Z.; Jiang, G.; Xiang, P.; Yang, D.; Wang, N. Purification and characterization of trypsin-like enzymes from North Pacific krill (Euphausia pacifica) (2008), Biotechnol. Lett., 30, 67-72.
[Klomklao 2006b] Klomklao, S.; Benjakul, S.; Visessanguan, W.; Kishimura, H.; Simpson, B.K.; Saeki, H. Trypsins from yellowfin tuna (Thunnus albacores) spleen: purification and characterization (2006), Comp. Biochem. Physiol. B Biochem. Mol. Biol., 144, 47-56.
[Kishimura 2007] Kishimura, H.; Klomklao, S.; Benjakul, S.; Chun, B. Characteristics of trypsin from the pyloric ceca of walleye pollock (Theragra chalcogramma) (2007), Food Chem., 106, 194-199.
[Lopes 2006] Lopes, A.R.; Juliano, M.A.; Marana, S.R.; Juliano, L.; Terra, W.R. Substrate specificity of insect trypsins and the role of their subsites in catalysis (2006), Insect Biochem. Mol. Biol., 36, 130-140.
[Wang 2006] Wang, Y.; Luo, W.; Wartmann, T.; Halangk, W.; Sahin-Toth, M.; Reiser, G. Mesotrypsin, a brain trypsin, activates selectively proteinase-activated receptor-1, but not proteinase-activated receptor-2, in rat astrocytes (2006), J. Neurochem., 99, 759-769.
[Garbers 2007] Garbers, E.; Mitloehner, R.; Georgieva, R.; Baeumler, H. Activity of immobilized trypsin in the layer structure of polyelectrolyte microcapsules (PEMC) (2007), Macromol. Biosci., 7, 1243-1249.
[Elphick 2008] Elphick, D.; Liddell, S.; Mahida, Y.R. Impaired luminal processing of human defensin-5 in Crohns disease: persistence in a complex with chymotrypsinogen and trypsin (2008), Am. J. Pathol., 172, 702-713.
[Nesterov 2008] Nesterov, V.; Dahlmann, A.; Bertog, M.; Korbmacher, C. Trypsin can activate the epithelial sodium channel (ENaC) in microdissected mouse distal nephron (2008), Am. J. Physiol. Renal Physiol., 295, F1052-F1062.
[Lemeire 2008] Lemeire, E.; Borovsky, D.; Van Camp, J.; Smagghe, G. Effect of Ace inhibitors and TMOF on growth, development, and trypsin activity of larval Spodoptera littoralis (2008), Arch. Insect Biochem. Physiol., 69, 199-208.
[Hehemann 2008] Hehemann, J.H.; Redecke, L.; Murugaiyan, J.; von Bergen, M.; Betzel, C.; Saborowski, R. Autoproteolytic stability of a trypsin from the marine crab Cancer pagurus (2008), Biochem. Biophys. Res. Commun., 370, 566-571.
[Kim 2009a] Kim, M.S.; Kim, Y.K.; Lee, D.H.; Seo, J.E.; Cho, K.H.; Eun, H.C.; Chung, J.H. Acute exposure of human skin to ultraviolet or infrared radiation or heat stimuli increases mast cell numbers and tryptase expression in human skin in vivo (2009), Br. J. Dermatol., 160, 393-402.
[Pilpel 2008] Pilpel, N.; Nezer, I.; Applebaum, S.W.; Heifetz, Y. Mating-increases trypsin in female Drosophila hemolymph (2008), Insect Biochem. Mol. Biol., 38, 320-330.
[Yang 2009] Yang, L.; Fang, Z.; Dicke, M.; van Loon, J.J.; Jongsma, M.A. The diamondback moth, Plutella xylostella, specifically inactivates Mustard Trypsin Inhibitor 2 (MTI2) to overcome host plant defence (2009), Insect Biochem. Mol. Biol., 39, 55-61.
[Venancio 2009] Venancio, T.M.; Cristofoletti, P.T.; Ferreira, C.; Verjovski-Almeida, S.; Terra, W.R. The Aedes aegypti larval transcriptome: a comparative perspective with emphasis on trypsins and the domain structure of peritrophins (2009), Insect Mol. Biol., 18, 33-44.
[Amorim 2008] Amorim, T.M.; Macedo, L.L.; Uchoa, A.F.; Oliveira, A.S.; Pitanga, J.C.; Macedo, F.P.; Santos, E.A.; de Sales, M.P. Proteolytic digestive enzymes and peritrophic membranes during the development of Plodia interpunctella (Lepidoptera: Piralidae): targets for the action of soybean trypsin inhibitor (SBTI) and chitin-binding vicilin (EvV) (2008), J. Agric. Food Chem., 56, 7738-7745.
[Muhlia-Almazan 2008] Muhlia-Almazan, A.; Sanchez-Paz, A.; Garcia-Carreno, F.L. Invertebrate trypsins: a review (2008), J. Comp. Physiol. B, 178, 655-672.
[Demaude 2009] Demaude, J.; Leveque, M.; Chaumaz, G.; Eutamene, H.; Fioramonti, J.; Bueno, L.; Ferrier, L. Acute stress increases colonic paracellular permeability in mice through a mast cell-independent mechanism: Involvement of pancreatic trypsin (2009), Life Sci., 84, 847-852.
[Koistinen 2009] Koistinen, H.; Koistinen, R.; Zhang, W.M.; Valmu, L.; Stenman, U.H. Nexin-1 inhibits the activity of human brain trypsin (2009), Neuroscience, 160, 97-102.
[Christy 2009] Christy, L.A.; Arvinth, S.; Saravanakumar, M.; Kanchana, M.; Mukunthan, N.; Srikanth, J.; Thomas, G.; Subramonian, N. Engineering sugarcane cultivars with bovine pancreatic trypsin inhibitor (aprotinin) gene for protection against top borer (Scirpophaga excerptalis Walker) (2009), Plant Cell Rep., 28, 175-184.
[Carr 2009] Carr, M.N.; Torres, S.M.; Koch, S.N.; Reiter, L.V. Investigation of the pruritogenic effects of histamine, serotonin, tryptase, substance P and interleukin-2 in healthy dogs (2009), Vet. Dermatol., 20, 105-110.
[Tomar 2009] Tomar, S.; Patil, D.N.; Datta, M.; Tapas, S.; Preeti, S.; Chaudhary, A.; Sharma, A.K.; Tomar, S.; Kumar, P. Crystallization and preliminary X-ray diffraction analysis of the complex of Kunitz-type tamarind trypsin inhibitor and porcine pancreatic trypsin (2009), Acta Crystallogr. Sect. F, 65, 1179-1181.
[Macedo 2010] Macedo, M.L.; Durigan, R.A.; da Silva, D.S.; Marangoni, S.; Freire, M.G.; Parra, J.R. Adenanthera pavonina trypsin inhibitor retard growth of Anagasta kuehniella (Lepidoptera: Pyralidae) (2010), Arch. Insect Biochem. Physiol., 73, 213-231.
[Marcuschi 2010] Marcuschi, M.; Esposito, T.S.; Machado, M.F.; Hirata, I.Y.; Machado, M.F.; Silva, M.V.; Carvalho, L.B.; Oliveira, V.; Bezerra, R.S. Purification, characterization and substrate specificity of a trypsin from the Amazonian fish tambaqui (Colossoma macropomum) (2010), Biochem. Biophys. Res. Commun., 396, 667-673.
[Wu 2010] Wu, P.; Weisell, J.; Pakkala, M.; Peraekylae, M.; Zhu, L.; Koistinen, R.; Koivunen, E.; Stenman, U.H.; Naervaenen, A.; Koistinen, H. Identification of novel peptide inhibitors for human trypsins (2010), Biol. Chem., 391, 283-293.
[Gaber 2009] Gaber, A.; Johansson, M.; Stenman, U.H.; Hotakainen, K.; Ponten, F.; Glimelius, B.; Bjartell, A.; Jirstroem, K.; Birgisson, H. High expression of tumour-associated trypsin inhibitor correlates with liver metastasis and poor prognosis in colorectal cancer (2009), Br. J. Cancer, 100, 1540-1548.
[Noguchi 2009] Noguchi, H.; Ueda, M.; Hayashi, S.; Kobayashi, N.; Okitsu, T.; Iwanaga, Y.; Nagata, H.; Liu, X.; Kamiya, H.; Levy, M.F.; Matsumoto, S. Comparison of trypsin inhibitors in preservation solution for islet isolation (2009), Cell Transplant., 18, 541-547.
[Silva 2010] Silva, L.B.; Reis, A.P.; Pereira, E.J.; Oliveira, M.G.; Guedes, R.N. Partial purification and characterization of trypsin-like proteinases from insecticide-resistant and -susceptible strains of the maize weevil, Sitophilus zeamais (2010), Comp. Biochem. Physiol. B, 155, 12-19.
[Stefansson 2010] Stefansson, B.; Helgadottir, L.; Olafsdottir, S.; Gudmundsdottir, A.; Bjarnason, J.B. Characterization of cold-adapted Atlantic cod (Gadus morhua) trypsin I--kinetic parameters, autolysis and thermal stability (2010), Comp. Biochem. Physiol. B, 155, 186-194.
[Qi 2010] Qi, R.F.; Liu, Z.X.; Xu, S.Q.; Zhang, L.; Shao, X.X.; Chi, C.W. Small peptides derived from the Lys active fragment of the mung bean trypsin inhibitor are fully active against trypsin (2010), FEBS J., 277, 224-232.
[Kanno 2009] Kanno, G.; Yamaguchi, T.; Kishimura, H.; Yamaha, E.; Saeki, H. Purification and characteristics of trypsin from masu salmon (Oncorhynchus masou) cultured in fresh-water (2009), Fish Physiol. Biochem., 36, 637-645.
[Barkia 2009] Barkia, A.; Bougatef, A.; Nasri, R.; Fetoui, E.; Balti, R.; Nasri, M. Trypsin from the viscera of Bogue (Boops boops): isolation and characterisation (2009), Fish Physiol. Biochem., 36, 893-902.
[Kamaci 2010] Kamaci, H.O.; Suzer, C.; Coban, D.; Saka, S.; Firat, K. Organogenesis of exocrine pancreas in sharpsnout sea bream (Diplodus puntazzo) larvae: characterization of trypsin expression (2010), Fish Physiol. Biochem., 36, 993-1000.
[Balti 2009] Balti, R.; Barkia, A.; Bougatef, A.; Ktari, N.; Nasri, M. A heat-stable trypsin from the hepatopancreas of the cuttlefish (Sepia officinalis): Purification and characterisation (2009), Food Chem., 113, 146-154.
[Fuchise 2009] Fuchise, T.; Kishimura, H.; Sekizaki, H.; Nonami, Y.; Kanno, G.; Klomklao, S.; Benjakul, S.; Chun, B. Purification and characteristics of trypsins from cold-zone fish, Pacific cod (Gadus macrocephalus) and saffron cod (Eleginus gracilis) (2009), Food Chem., 116, 611-616.
[Jellouli 2009] Jellouli, K.; Bougatef, A.; Daassi, D.; Balti, R.; Barkia, A.; Nasri, M. New alkaline trypsin from the intestine of Grey triggerfish (Balistes capriscus) with high activity at low temperature: purification and characterisation (2009), Food Chem., 116, 644-650.
[Guerrero-Beltran 2009] Guerrero-Beltran, J.; Estrada-Giron, Y.; Swanson, B.; Barbosa-Canovas, G. Pressure and temperature combination for inactivation of soymilk trypsin inhibitors (2009), Food Chem., 116, 676-679.
[Khantaphant 2010] Khantaphant, S.; Benjakul, S. Purification and characterization of trypsin from the pyloric caeca of brownstripe red snapper (Lutjanus vitta) (2010), Food Chem., 120, 658-664.
[Klomklao 2009] Klomklao, S.; Kishimura, H.; Benjakul, S. Trypsin from the pyloric ceca of pectoral rattail (Coryphaenoides pectoralis): purification and characterization (2009), J. Agric. Food Chem., 57, 7097-7103.
[Bougatef 2010] Bougatef, A.; Balti, R.; Nasri, R.; Jellouli, K.; Souissi, N.; Nasri, M. Biochemical properties of anionic trypsin acting at high concentration of NaCl purified from the intestine of a carnivorous fish: smooth hound (Mustelus mustelus) (2010), J. Agric. Food Chem., 58, 5763-5769.
[Torbica 2010] Torbica, A.M.; Z?ivancev, D.R.; Nikolic, Z.T.; Dordevic, V.B.; Nikolovski, B.G. Advantages of the lab-on-a-chip method in the determination of the Kunitz trypsin inhibitor in soybean varieties (2010), J. Agric. Food Chem., 58, 7980-7985.
[Fang 2010b] Fang, E.F.; Wong, J.H.; Ng, T.B. Thermostable Kunitz trypsin inhibitor with cytokine inducing, antitumor and HIV-1 reverse transcriptase inhibitory activities from Korean large black soybeans (2010), J. Biosci. Bioeng., 109, 211-217.
[Pereira 2009] Pereira, H.J.; Salgado, M.C.; Oliveira, E.B. Immobilized analogues of sunflower trypsin inhibitor-1 constitute a versatile group of affinity sorbents for selective isolation of serine proteases (2009), J. Chromatogr. B, 877, 2039-2044.
[Wati 2010] Wati, R.K.; Theppakorn, T.; Benjakul, S.; Rawdkuen, S. Trypsin inhibitor from 3 legume seeds: fractionation and proteolytic inhibition study (2010), J. Food Sci., 75, C223-C228.
[Avanzo 2009] Avanzo, P.; Sabotic, J.; Anzlovar, S.; Popovic, T.; Leonardi, A.; Pain, R.H.; Kos, J.; Brzin, J. Trypsin-specific inhibitors from the basidiomycete Clitocybe nebularis with regulatory and defensive functions (2009), Microbiology, 155, 3971-3981.
[Garcia Boy 2009] Garcia Boy, R.; Mier, W.; Nothelfer, E.M.; Altmann, A.; Eisenhut, M.; Kolmar, H.; Tomaszowski, M.; Kraemer, S.; Haberkorn, U. Sunflower trypsin inhibitor 1 derivatives as molecular scaffolds for the development of novel peptidic radiopharmaceuticals (2009), Mol. Imaging Biol., 12, 377-385.
[SantAnna 2009] SantAnna, M.; Diaz-Albiter, H.; Mubaraki, M.; Dillon, R.; Bates, P. Inhibition of trypsin expression in Lutzomyia longipalpis using RNAi enhances the survival of Leishmania (2009), Parasit. Vectors, 2, 62.
[Prasad 2010] Prasad, E.R.; Dutta-Gupta, A.; Padmasree, K. Purification and characterization of a Bowman-Birk proteinase inhibitor from the seeds of black gram (Vigna mungo) (2010), Phytochemistry, 71, 363-372.
[Oliveira 2009] Oliveira, A.S.; Migliolo, L.; Aquino, R.O.; Ribeiro, J.K.; Macedo, L.L.; Bemquerer, M.P.; Santos, E.A.; Kiyota, S.; de Sales, M.P. Two Kunitz-type inhibitors with activity against trypsin and papain from Pithecellobium dumosum seeds: purification, characterization, and activity towards pest insect digestive enzyme (2009), Protein Pept. Lett., 16, 1526-1532.
[Darani 2009] Darani, H.Y.; Doenhoff, M.J. Anomalous immunogenic properties of serine proteases (2009), Scand. J. Immunol., 70, 384-388.
[Uesugi 2011] Uesugi, Y.; Usuki, H.; Arima, J.; Iwabuchi, M.; Hatanaka, T. Molecular dissection of Streptomyces trypsin on substrate recognition (2011), Biochim. Biophys. Acta, 1814, 1295-1304.
[Cai 2011] Cai, Q.F.; Jiang, Y.K.; Zhou, L.G.; Sun, L.C.; Liu, G.M.; Osatomi, K.; Cao, M.J. Biochemical characterization of trypsins from the hepatopancreas of Japanese sea bass (Lateolabrax japonicus) (2011), Comp. Biochem. Physiol. B, 159, 183-189.
[Galaviz 2012] Galaviz, M.A.; Garcia-Ortega, A.; Gisbert, E.; Lopez, L.M.; Gasca, A.G. Expression and activity of trypsin and pepsin during larval development of the spotted rose snapper Lutjanus guttatus (2012), Comp. Biochem. Physiol. B, 161, 9-16.
[Kanno 2011a] Kanno, G.; Kishimura, H.; Ando, S.; Klomklao, S.; Nalinanon, S.; Benjakul, S.; Chun, B.; Saeki, H. Structural properties of trypsin from cold-adapted fish, arabesque greenling (Pleurogrammus azonus) (2011), Eur. Food Res. Technol., 232, 381-388.
[Kanno 2011b] Kanno, G.; Kishimura, H.; Yamamoto, J.; Ando, S.; Shimizu, T.; Benjakul, S.; Klomklao, S.; Nalinanon, S.; Chun, B.; Saeki, H. Cold-adapted structural properties of trypsins from walleye pollock (Theragra chalcogramma) and Arctic cod (Boreogadus saida) (2011), Eur. Food Res. Technol., 233, 963-972.
[Ben Khaled 2011] Ben Khaled, H.; Jellouli, K.; Souissi, N.; Ghorbel, S.; Barkia, A.; Nasri, M. Purification and characterization of three trypsin isoforms from viscera of sardinelle (Sardinella aurita) (2011), Fish Physiol. Biochem., 37, 123-133.
[Liu 2011] Liu, C.H.; Shiu, Y.L.; Hsu, J.L. Purification and characterization of trypsin from the pyloric ceca of orange-spotted grouper, Epinephelus coioides (2011), Fish Physiol. Biochem., 38, 837-848.
[Wahlgren 2011] Wahlgren, W.Y.; Pal, G.; Kardos, J.; Porrogi, P.; Szenthe, B.; Patthy, A.; Graf, L.; Katona, G. The catalytic aspartate is protonated in the Michaelis complex formed between trypsin and an in vitro evolved substrate-like inhibitor: a refined mechanism of serine protease action (2011), J. Biol. Chem., 286, 3587-3596.
[De 2010] De, D.; Chakraborty, P.D.; Bhattacharyya, D. Regulation of trypsin activity by peptide fraction of an aqueous extract of human placenta used as wound healer (2010), J. Cell. Physiol., 226, 2033-2040.
[Kwong 2010] Kwong, K.; Nassenstein, C.; de Garavilla, L.; Meeker, S.; Undem, B.J. Thrombin and trypsin directly activate vagal C-fibres in mouse lung via protease-activated receptor-1 (2010), J. Physiol., 588, 1171-1177.
[Gardner 2013] Gardner, Q.A.; Younas, H.; Akhtar, M. Studies on the regioselectivity and kinetics of the action of trypsin on proinsulin and its derivatives using mass spectrometry (2013), Biochim. Biophys. Acta, 1834, 182-190.
[Atacan 2015] Atacan, K.; Oezacar, M. Characterization and immobilization of trypsin on tannic acid modified Fe3O4 nanoparticles (2015), Colloids Surf. B Biointerfaces, 128, 227-236.
[Zhou 2012] Zhou, L.; Ruan, M.; Cai, Q.; Liu, G.; Sun, L.; Su, W.; Cao, M. Purification, characterization and cDNA cloning of a trypsin from the hepatopancreas of snakehead (Channa argus) (2012), Comp. Biochem. Physiol. B, 161, 247-254.
[Unajak 2012] Unajak, S.; Meesawat, P.; Paemanee, A.; Areechon, N.; Engkagul, A.; Kovitvadhi, U.; Kovitvadhi, S.; Rungruangsak-Torrissen, K.; Choowongkomon, K. Characterisation of thermostable trypsin and determination of trypsin isozymes from intestine of Nile tilapia (Oreochromis niloticus L.) (2012), Food Chem., 134, 1533-1541.
[Villalba-Villalba 2013] Villalba-Villalba, A.G.; Ramirez-Suarez, J.C.; Valenzuela-Soto, E.M.; Sanchez, G.G.; Ruiz, G.C.; Pacheco-Aguilar, R. Trypsin from viscera of vermiculated sailfin catfish, Pterygoplichthys disjunctivus, Weber, 1991: its purification and characterization (2013), Food Chem., 141, 940-945.
[Khangembam 2015] Khangembam, B.K.; Chakrabarti, R. Trypsin from the digestive system of carp Cirrhinus mrigala: purification, characterization and its potential application (2015), Food Chem., 175, 386-394.
[Lacerda 2014] Lacerda, C.D.; Teixeira, A.E.; de Oliveira, J.S.; Silva, S.F.; Vasconcelos, A.V.; Gouveia, D.G.; da Silva, A.R.; Santoro, M.M.; dos Mares-Guia, M.L.; Santos, A.M. Gamma trypsin: purification and physicochemical characterization of a novel bovine trypsin isoform (2014), Int. J. Biol. Macromol., 70, 179-186.
[Wang 2014] Wang, Y.Q.; Zhang, H.M. Effects of bisphenol S on the structures and activities of trypsin and pepsin (2014), J. Agric. Food Chem., 62, 11303-11311.
[Haerteis 2014] Haerteis, S.; Krappitz, A.; Krappitz, M.; Murphy, J.; Bertog, M.; Krueger, B.; Nacken, R.; Chung, H.; Hollenberg, M.; Knecht, W.; Bunnett, N.; Korbmacher, C. Proteolytic activation of the human epithelial sodium channel by trypsin IV and trypsin I involves distinct cleavage sites (2014), J. Biol. Chem., 289, 19067-19078.
[Mao 2013] Mao, Y.; Kunapuli, S.P. Trypsin causes platelet activation independently of known protease-activated receptors (2013), Thromb. Haemost., 110, 1241-1249.
[Rajapakse 2014] Rajapakse, S.; Ogiwara, K.; Takahashi, T. Characterization and expression of trypsinogen and trypsin in medaka testis (2014), Zool. Sci., 31, 840-848.